EC 6.3.5.7: glutaminyl-tRNA synthase (glutamine-hydrolysing) (BRENDA) (part 1 of 2)
Reaction: ATP + L-glutamyl-tRNAGln + L-glutamine = ADP + phosphate + L-glutaminyl-tRNAGln + L-glutamate
Class: Ligases > Forming carbon-nitrogen bonds > Carbon-nitrogen ligases with glutamine as amido-N-donor
Synonyms: aa-tRNA amidotransferase, AdT, amidotransferase B, amidotransferase C, amidotransferase, glutamyl-transfer ribonucleate (glutamine-specific), aminoacyl-tRNA amidotransferase, GatB, GatCAB, GatCAB amidotransferase, GatDE, Glu-AdT, Glu-amidotransferase, Glu-tRNAGln amidotransferase, Glu-tRNAGlnAT, GluAdT GatDE, GluRS, glutamyl-tRNA(Gln) amidotransferase, glutamyl-tRNAGln amidotransferase, nondiscriminating GluRS
BRENDA pathways: glutamate and glutamine metabolism
KEGG pathways: Alanine, aspartate and glutamate metabolism; Aminoacyl-tRNA biosynthesis
MetaCyc pathways: L-asparagine biosynthesis III (tRNA-dependent); L-citrulline biosynthesis; L-glutamate biosynthesis I; L-glutamine degradation I; ammonia assimilation cycle III; glutaminyl-tRNAgln biosynthesis via transamidation

Protein:
- Bacillus subtilis, Streptococcus pyogenes, Geobacillus stearothermophilus, Chlamydomonas reinhardtii, Acidithiobacillus ferrooxidans, Methanothermobacter thermautotrophicus, Helicobacter pylori, Staphylococcus aureus, Thermotoga maritima, Escherichia coli [Curnow 1997, Harpel 2002, Kwak 2002, Jahn 1990, Zalkin 1985, Salazar 2001, Strauch 1988, Feng 2005, Namgoong 2007, Sheppard 2007, Balg 2008, Chatani 2010, Balg 2010, Rampias 2010, Grant 2013, Huot 2011, O'Donoghue 2011, Chongdar 2014]
- mutant C-2A; Tetradesmus obliquus [Vothknecht 1995]
- recombinant enzyme expressed in Escherichia coli; Streptococcus pyogenes [Horiuchi 2001]
- gatA (P63488), gatB (P64201) (P63488 i.e. Asp-tRNA(Asn)/Glu-tRNA(Gln) amidotransferase GatCAB subunit A, P64201 i.e. subunit B); Staphylococcus aureus, Staphylococcus aureus ATCC 700699 [Dewage 2015]
- gatA (Q9X0Z9); Thermotoga maritima [Ito 2010]
- GATC (O43716), GATB (O75879), QRSL1 (Q9H0R6) (GATC (O43716): subunit C; GATB (O75879): subunit B; QRSL1 (Q9H0R6): subunit A); Homo sapiens [Nagao 2009]
- GLN4 (P13188); Saccharomyces cerevisiae [Hadd 2014]
- PBANKA_0718100 (A0A509AHQ9), PBANKA_1127500 (A0A509AM58) (A0A077X9J8 i.e. subunit GatA, A0A077XDD6 i.e. subunit GatB); Plasmodium berghei, Plasmodium berghei ANKA [Mailu 2015]
- PF3D7_0416100 (Q8I1S6), PF3D7_0628800 (C6KTC3) (Q8I1S6 i.e. subunit GatA, C6KTC3 i.e. subunit GatB); Plasmodium falciparum [Mailu 2015]
- Qrsl1 (Q9CZN8); Mus musculus [Echevarria 2014]

Natural substrates and products:
- ATP + Asp-tRNAAsn + L-glutamine -> ADP + phosphate + Asn-tRNAAsn + L-glutamate; Helicobacter pylori [Balg 2008]
- ATP + Glu-tRNAGln + L-glutamine + H2O -> ADP + phosphate + Gln-tRNAGln + L-glutamate; Thermotoga maritima, Helicobacter pylori [Grant 2013, Huot 2011]
- ATP + Glu-tRNAGln + L-glutamine -> ADP + phosphate + Gln-tRNAGln + L-glutamate; Helicobacter pylori [Balg 2008]
- ATP + Glu-tRNAGln + L-glutamine -> ADP + phosphate + Gln-tRNAGln + L-glutamate (disruption of this operon is lethal. Transamidation is the only pathway to Gln-tRNAGln in Bacillus subtilis. The enzyme furnishes a means for formation of correctly charged Gln-tRNAGln through the transamidation of misacylated Glu-tRNAGln, functionally replacing the lack of glutaminyl-tRNA synthetase activity in Gram-positive eubacteria, cyanobacteria, archaea and organelles); Bacillus subtilis [Curnow 1997]
- ATP + Glu-tRNAGln + L-glutamine -> ADP + phosphate + Gln-tRNAGln + L-glutamate (organisms lacking Gln-tRNA synthetase produce Gln-tRNAGln from misacylated Glu-tRNAGln through the transamidation activity of Glu-tRNAGln amidotransferase. The enzyme hydrolyzes Gln to Glu and NH3, using the latter product to transamidate Glu-tRNAGln in concert with ATP hydrolysis); Streptococcus pyogenes [Horiuchi 2001]
- ATP + Glu-tRNAGln + L-glutamine -> ADP + phosphate + Gln-tRNAGln + L-glutamate (the enzyme produces Gln-tRNAGln required for plastidal protein biosynthesis); Tetradesmus obliquus [Vothknecht 1995]

Substrates and products:
- in absence of the amido acceptor, Glu-tRNAGln, the enzyme has basal glutaminase activity that is unaffected by ATP; Streptococcus pyogenes [Horiuchi 2001]
- no substrate: L-glutamate; Plasmodium falciparum, Plasmodium berghei, Plasmodium berghei ANKA [Mailu 2015]
- the association of archaeal glutamyl-tRNA synthetase (ND-GluRS) with GatDE sequesters the tRNA synthetase for Gln-tRNAGln formation, with GatDE reducing the affinity of glutamyl-tRNA synthetase (ND-GluRS) for tRNAGlu 13fold; Methanothermobacter thermautotrophicus [Rampias 2010]
- the enzyme possesses low glutaminase activity; Chlamydomonas reinhardtii [Jahn 1990]
- ATP + Asp-tRNAAsn + L-glutamine -> ADP + phosphate + Asn-tRNAAsn + L-glutamate; Acidithiobacillus ferrooxidans, Helicobacter pylori [Salazar 2001, Balg 2010]
- ATP + Asp-tRNAAsn + L-glutamine -> ADP + phosphate + Asn-tRNAAsn + L-glutamate (identity elements used by GatCAB to discriminate tRNAAsn from tRNAAsp. GatCAB specifically binds Asp-tRNAAsn. Therefore, modified nucleotides do not play an essential role in GatCAB discrimination of Asp-tRNAAsn from Asp-tRNAAsp); Methanothermobacter thermautotrophicus [Namgoong 2007]
- ATP + Asp-tRNAAsn + L-glutamine -> ADP + phosphate + Asn-tRNAAsn + L-glutamate (the enzyme transamidates Asp-tRNAAsn and Glu-tRNAGln with similar efficiency); Helicobacter pylori [Sheppard 2007]
- ATP + Glu-tRNAGln + Asn -> ADP + phosphate + Gln-tRNAGln + Asp; Chlamydomonas reinhardtii [Jahn 1990]
- ATP + Glu-tRNAGln + Asn -> ADP + phosphate + Gln-tRNAGln + Asp (Asn is much less effective as amide donor than glutamine); Bacillus subtilis [Curnow 1997, Strauch 1988]
- ATP + Glu-tRNAGln + L-asparagine -> ADP + phosphate + Gln-tRNAGln + L-glutamate; Bacillus subtilis [Zalkin 1985]
- ATP + Glu-tRNAGln + L-glutamine -> ADP + phosphate + Gln-tRNAGln + L-glutamate; Bacillus subtilis, Geobacillus stearothermophilus, Chlamydomonas reinhardtii, Acidithiobacillus ferrooxidans, Homo sapiens, Methanothermobacter thermautotrophicus [Curnow 1997, Kwak 2002, Jahn 1990, Salazar 2001, Strauch 1988, Nagao 2009, Rampias 2010]
- ATP + Glu-tRNAGln + L-glutamine -> ADP + phosphate + Gln-tRNAGln + L-glutamate (GatDE is a heterodimeric amidotransferase. GatD acts as a glutaminase but only in the presence of both Glu-tRNAGln and the other subunit, GatE. The fact that only Glu-tRNAGln but not tRNA Gln could activate the glutaminase activity of GatD suggests that glutamine hydrolysis is coupled tightly to transamidation. GatE is a Glu-tRNAGln kinase that activates Glu-tRNAGln via gamma-phosphorylation); Methanothermobacter thermautotrophicus [Feng 2005]
- ATP + Glu-tRNAGln + L-glutamine -> ADP + phosphate + Gln-tRNAGln + L-glutamate (Ser176A is the active-site nucleophile for facilitating Gln hydrolysis by the enzyme); Streptococcus pyogenes [Harpel 2002]
- ATP + Glu-tRNAGln + L-glutamine -> ADP + phosphate + Gln-tRNAGln + L-glutamate (the amidation of Glu-tRNAGln proceeds via a gamma-phosphorylated intermediate); Bacillus subtilis [Zalkin 1985]
- ATP + Glu-tRNAGln + L-glutamine -> ADP + phosphate + Gln-tRNAGln + L-glutamate (the enzyme transamidates Asp-tRNAAsn and Glu-tRNAGln with similar efficiency. GatCAB uses the amide donor glutamine 129fold more efficiently than asparagine); Helicobacter pylori [Sheppard 2007]
- ATP + Glu-tRNAGln + NH4Cl -> ADP + phosphate + Gln-tRNAGln + ?; Chlamydomonas reinhardtii [Jahn 1990]
- ATP + Glu-tRNAGln + NH4Cl -> ADP + phosphate + Gln-tRNAGln + ? (NH4Cl is much less effective as amide donor than glutamine); Bacillus subtilis [Curnow 1997, Strauch 1988]
- ATP + L-aspartyl-tRNAAsn + L-glutamine + H2O -> ADP + phosphate + L-asparaginyl-tRNAAsn + L-glutamate; Helicobacter pylori [Sheppard 2007]
- ATP + L-glutamate + tRNAGln1(UUG) -> AMP + diphosphate + L-glutamyl-tRNAGln1(UUG) (the enzyme is active toward the two tRNAGln isoacceptors, but with a significant catalytic preference for tRNAGln2(CUG). The less active tRNAGln1(UUG) responds to the less common CAA codon for Gln); Methanothermobacter thermautotrophicus [O'Donoghue 2011]
- ATP + L-glutamate + tRNAGln2(CUG) -> AMP + diphosphate + L-glutamyl-tRNAGln2(CUG) (the enzyme is active toward the two tRNAGln isoacceptors, but with a significant catalytic preference for tRNAGln2(CUG). The less active tRNAGln1(UUG) responds to the less common CAA codon for Gln. The wild-type enzyme shows a 24fold catalytic preference for tRNAGln2 over tRNAGlu); Methanothermobacter thermautotrophicus [O'Donoghue 2011]
- ATP + L-glutamate + tRNAGlu -> AMP + diphosphate + L-glutamyl-tRNAGlu; Methanothermobacter thermautotrophicus [O'Donoghue 2011]
- ATP + L-glutamyl-tRNAGln + L-glutamine -> ADP + phosphate + L-glutaminyl-tRNAGln + L-glutamate; Plasmodium falciparum, Plasmodium berghei, Plasmodium berghei ANKA, Saccharomyces cerevisiae, Saccharomyces cerevisiae ATCC 204508 / S288c [Mailu 2015, Hadd 2014]
- ATP-gammaS + Glu-tRNAGln + L-glutamine -> ? + phosphate + Gln-tRNAGln + L-glutamate; Streptococcus pyogenes [Horiuchi 2001]

Cofactors:
- ATP; Thermotoga maritima, Helicobacter pylori [Grant 2013, Huot 2011]

Metals and ions:
- Mg2+ (required); Bacillus subtilis, Chlamydomonas reinhardtii [Curnow 1997, Jahn 1990]

Activators (+):
- activation of glutaminase activity by ATP or ATP-gammaS together with Glu-tRNAGln, results either from an allosteric effect due simply to binding of these analogues to the enzyme or from some structural changes that attend ATP or ATP-gammaS hydrolysis; Streptococcus pyogenes [Horiuchi 2001]
- the presence of 0.0066 mM GluRS2 increases the KM of the enzyme for Glu-tRNAGln nearly 4fold; Helicobacter pylori [Huot 2011]

Inhibitors (-):
- no inhibition by 6-diazo-5-oxonorleucine; Bacillus subtilis [Strauch 1988]
- (1R,2R)-1-(4-methylsulfonylphenyl)-2-(S-dioxo-L-methioneamido)-1,3-propanediol; Helicobacter pylori [Balg 2010]
- (1R,2R)-1-(4-nitrophenyl)-2-(S-dioxo-L-methioneamido)-1,3-propanediol; Helicobacter pylori [Balg 2010]
- (1R,2R)-1-phenyl-2-(S-dioxo-L-methioneamido)-1,3-propanediol; Helicobacter pylori [Balg 2010]
- (1R,2S)-1-(4-nitrophenyl)-2-(S-dioxo-L-methioneamido)-1,3-propanediol; Helicobacter pylori [Balg 2010]
- (1S,2R)-1-(4-nitrophenyl)-2-(S-dioxo-L-methioneamido)-1,3-propanediol; Helicobacter pylori [Balg 2010]
- (1S,2S)-1-(4-nitrophenyl)-2-(S-dioxo-L-methioneamido)-1,3-propanediol; Helicobacter pylori [Balg 2010]
- 2'-O-(trinitrophenyl)adenosine 5'-triphosphate (IC50: 2.4 mM); Streptococcus pyogenes [Horiuchi 2001]
- 3'-(L-alpha-aspartylamino)-3'-deoxy-N,N-dimethyladenosine (puromycin analogue); Helicobacter pylori [Balg 2008]
- 3'-[[(2S)-2-amino-4-(methylsulfinyl)butanoyl]amino]-3'-deoxy-N,N-dimethyladenosine (puromycin analogue); Helicobacter pylori [Balg 2008]
- 3'-[[(2S)-2-amino-4-(methylsulfonyl)butanoyl]amino]-3'-deoxy-N,N-dimethyladenosine (puromycin analogue); Helicobacter pylori [Balg 2008]
- 3'-[[(2S)-4-carboxy-2-hydroxybutanoyl]amino]-3'-deoxy-N,N-dimethyladenosine (puromycin analogue); Helicobacter pylori [Balg 2008]
- 3'-[[2-amino-4-(methylphosphinato)butanoyl]amino]-3'-deoxy-N,N-dimethyladenosine (puromycin analogue); Helicobacter pylori [Balg 2008]
- 3'-deoxy-3'-(L-alpha-glutamylamino)-N,N-dimethyladenosine (puromycin analogue); Helicobacter pylori [Balg 2008]
- 3'-deoxy-3'-(L-glutaminylamino)-N,N-dimethyladenosine (puromycin analogue); Helicobacter pylori [Balg 2008]
- 3'-O-(trinitrophenyl)adenosine 5'-triphosphate (IC50: 2.4 mM); Streptococcus pyogenes [Horiuchi 2001]
- 6-diazo-5-oxonorleucine (blocking of glutamine-dependent reaction, no inhibition of ammonia-dependent reaction); Chlamydomonas reinhardtii [Jahn 1990]
- adenosine 5'-[beta,gamma-methylene]triphosphate (IC50: 2.3 mM); Streptococcus pyogenes [Horiuchi 2001]
- ADP (IC50: 0.026 mM); Streptococcus pyogenes [Horiuchi 2001]
- ATP-gammaS (IC50: 0.19 mM); Streptococcus pyogenes [Horiuchi 2001]
- chloramphenicol; Helicobacter pylori [Balg 2010]
- gamma-Glu boronic acid (IC50: 0.0016 mM); Streptococcus pyogenes [Harpel 2002]
- L-methionine-S-sulfoximine (at 1 mM, 3 mM or 5 mM, 20% inhibition); Bacillus subtilis [Strauch 1988]
- puromycin (aminonucleoside antibiotic produced by Streptomyces alboniger, very weak inhibitor of AdT); Helicobacter pylori [Balg 2008]

Ki:
- 0.004 mM for 3'-[[(2S)-2-amino-4-(methylsulfonyl)butanoyl]amino]-3'-deoxy-N,N-dimethyladenosine; Helicobacter pylori [Balg 2008]
- 0.011 mM for 3'-[[(2S)-2-amino-4-(methylsulfinyl)butanoyl]amino]-3'-deoxy-N,N-dimethyladenosine; Helicobacter pylori [Balg 2008]
- 0.027 mM for (1R,2R)-1-(4-nitrophenyl)-2-(S-dioxo-L-methioneamido)-1,3-propanediol (pH 7, temperature not specified in the publication); Helicobacter pylori [Balg 2010]
- 0.033 mM for 3'-[[2-amino-4-(methylphosphinato)butanoyl]amino]-3'-deoxy-N,N-dimethyladenosine; Helicobacter pylori [Balg 2008]
- 0.045 mM for 3'-deoxy-3'-(L-glutaminylamino)-N,N-dimethyladenosine; Helicobacter pylori [Balg 2008]
- 0.105 mM for 3'-deoxy-3'-(L-alpha-glutamylamino)-N,N-dimethyladenosine; Helicobacter pylori [Balg 2008]
- 0.12 mM for (1R,2R)-1-(4-methylsulfonylphenyl)-2-(S-dioxo-L-methioneamido)-1,3-propanediol (pH 7, temperature not specified in the publication); Helicobacter pylori [Balg 2010]
- 0.13 mM for 3'-[[(2S)-4-carboxy-2-hydroxybutanoyl]amino]-3'-deoxy-N,N-dimethyladenosine; Helicobacter pylori [Balg 2008]
- 0.134 mM for 3'-(L-alpha-aspartylamino)-3'-deoxy-N,N-dimethyladenosine; Helicobacter pylori [Balg 2008]
- 0.16 mM for (1S,2S)-1-(4-nitrophenyl)-2-(S-dioxo-L-methioneamido)-1,3-propanediol (pH 7, temperature not specified in the publication); Helicobacter pylori [Balg 2010]
- 0.37 mM for (1R,2S)-1-(4-nitrophenyl)-2-(S-dioxo-L-methioneamido)-1,3-propanediol (pH 7, temperature not specified in the publication); Helicobacter pylori [Balg 2010]
- 0.4 mM for (1R,2R)-1-phenyl-2-(S-dioxo-L-methioneamido)-1,3-propanediol (pH 7, temperature not specified in the publication); Helicobacter pylori [Balg 2010]
- 1.85 mM for chloramphenicol (pH 7, temperature not specified in the publication); Helicobacter pylori [Balg 2010]
- 2.8 mM for (1S,2R)-1-(4-nitrophenyl)-2-(S-dioxo-L-methioneamido)-1,3-propanediol (pH 7, temperature not specified in the publication); Helicobacter pylori [Balg 2010]
- 4.1 mM for puromycin (very weak inhibitor of AdT); Helicobacter pylori [Balg 2008]

IC50:
- 0.0016 mM for gamma-Glu boronic acid (IC50: 0.0016 mM); Streptococcus pyogenes [Harpel 2002]
- 0.026 mM for ADP (IC50: 0.026 mM); Streptococcus pyogenes [Horiuchi 2001]
- 0.19 mM for ATP-gammaS (IC50: 0.19 mM); Streptococcus pyogenes [Horiuchi 2001]
- 2.3 mM for adenosine 5'-[beta,gamma-methylene]triphosphate (IC50: 2.3 mM); Streptococcus pyogenes [Horiuchi 2001]
- 2.4 mM for 2'-O-(trinitrophenyl)adenosine 5'-triphosphate (IC50: 2.4 mM); Streptococcus pyogenes [Horiuchi 2001]
- 2.4 mM for 3'-O-(trinitrophenyl)adenosine 5'-triphosphate (IC50: 2.4 mM); Streptococcus pyogenes [Horiuchi 2001]

KM:
- aminoacylation kinetics of enzyme variants; Methanothermobacter thermautotrophicus [O'Donoghue 2011]
- 0.0002 mM for L-glutamyl-tRNAGlu; Streptococcus pyogenes [Horiuchi 2001]
- 0.00042 mM for Glu-tRNAGln (in the absence of GluRS2, in 100 mM Na-HEPES pH 7.2, 30 mM KCl, 12 mM MgCl2, at 37°C); Helicobacter pylori [Huot 2011]
- 0.00095 mM for Asp-tRNAAsn (37°C, pH 7.2, amidotransferase activity); Helicobacter pylori [Sheppard 2007]
- 0.00097 mM for Glu-tRNAGln (in the presence of equimolar amounts of GluRS2, in 100 mM Na-HEPES pH 7.2, 30 mM KCl, 12 mM MgCl2, at 37°C); Helicobacter pylori [Huot 2011]
- 0.00118 mM for Asp-tRNAGln (37°C, pH 7.2, amidotransferase activity); Helicobacter pylori [Sheppard 2007]
- 0.00133 mM for tRNAGln2(CUG) (pH 7.2, 37°C); Methanothermobacter thermautotrophicus [O'Donoghue 2011]
- 0.00134 mM for Glu-tRNAGln (in the presence of 440fold excess of GluRS2, in 100 mM Na-HEPES pH 7.2, 30 mM KCl, 12 mM MgCl2, at 37°C); Helicobacter pylori [Huot 2011]
- 0.0017 mM for Glu-tRNAGln (37°C, pH not specified in the publication); Methanothermobacter thermautotrophicus [Rampias 2010]
- 0.0023 mM for Glu-tRNAGln (37°C, pH not specified in the publication, in the presence of glutamyl-tRNA synthetase (0.002 mM)); Methanothermobacter thermautotrophicus [Rampias 2010]
- 0.0024 mM for Glu-tRNAGln (37°C, pH not specified in the publication, in the presence of bovine serum albumin (0.002 mM)); Methanothermobacter thermautotrophicus [Rampias 2010]
- 0.00361 mM for tRNAGlu (pH 7.2, 37°C); Methanothermobacter thermautotrophicus [O'Donoghue 2011]
- 0.00539 mM for tRNAGln1(UUG) (pH 7.2, 37°C); Methanothermobacter thermautotrophicus [O'Donoghue 2011]
- 0.01 mM for Gln; Bacillus subtilis [Strauch 1988]
- 0.0159 mM for Gln; Streptococcus pyogenes [Horiuchi 2001]
- 0.0207 mM for Gln (37°C, pH 7.2, amidotransferase activity); Helicobacter pylori [Sheppard 2007]
- 0.0224 mM for L-aspartyl-tRNAAsn (37°C, pH 7.2, amidotransferase activity); Helicobacter pylori [Sheppard 2007]
- 0.0402 mM for Gln (37°C, cosubstrate Asp-tRNAAsn + ATP, glutaminase activity); Helicobacter pylori [Sheppard 2007]
- 0.0509 mM for Gln (37°C, cosubstrate Glu-tRNAGln + ATP, glutaminase activity); Helicobacter pylori [Sheppard 2007]
- 0.1-0.2 mM for Asn; Bacillus subtilis [Strauch 1988]
- 0.117 mM for ATP; Streptococcus pyogenes [Horiuchi 2001]
- 0.16 mM for L-glutamine (wild-type, pH 7.5, 37°C); Saccharomyces cerevisiae [Hadd 2014]
- 0.19 mM for L-glutamyl-tRNAGln (wild-type, pH 7.5, 37°C); Saccharomyces cerevisiae [Hadd 2014]
- 0.2068 mM for ATP (37°C, pH 7.2, amidotransferase activity); Helicobacter pylori [Sheppard 2007]
- 1.2 mM for L-glutamine (N-terminal deletion mutant, pH 7.5, 37°C); Saccharomyces cerevisiae [Hadd 2014]
- 5.6 mM for L-glutamyl-tRNAGln (N-terminal deletion mutant, pH 7.5, 37°C); Saccharomyces cerevisiae [Hadd 2014]

kcat:
- aminoacylation kinetics of enzyme variants; Methanothermobacter thermautotrophicus [O'Donoghue 2011]
- 0.006 s-1 for tRNAGln1(UUG) (pH 7.2, 37°C); Methanothermobacter thermautotrophicus [O'Donoghue 2011]
- 0.027 s-1 for L-aspartyl-tRNAAsn (37°C, pH 7.2, amidotransferase activity); Helicobacter pylori [Sheppard 2007]
- 0.04 s-1 for tRNAGlu (pH 7.2, 37°C); Methanothermobacter thermautotrophicus [O'Donoghue 2011]
- 0.052-2.1 s-1 for Gln (37°C, pH 7.2, cosubstrate: Glu-tRNAGln); Helicobacter pylori [Sheppard 2007]
- 0.21 s-1 for Glu-tRNAGln (in the absence of GluRS2, in 100 mM Na-HEPES pH 7.2, 30 mM KCl, 12 mM MgCl2, at 37°C); Helicobacter pylori [Huot 2011]
- 0.21 s-1 for Glu-tRNAGln (in the presence of 440fold excess of GluRS2, in 100 mM Na-HEPES pH 7.2, 30 mM KCl, 12 mM MgCl2, at 37°C); Helicobacter pylori [Huot 2011]
- 0.23 s-1 for Glu-tRNAGln (in the presence of equimolar amounts of GluRS2, in 100 mM Na-HEPES pH 7.2, 30 mM KCl, 12 mM MgCl2, at 37°C); Helicobacter pylori [Huot 2011]
- 0.41 s-1 for tRNAGln2(CUG) (pH 7.2, 37°C); Methanothermobacter thermautotrophicus [O'Donoghue 2011]
- 0.51 s-1 for Gln; Streptococcus pyogenes [Horiuchi 2001]
- 0.59 s-1 for ATP; Streptococcus pyogenes [Horiuchi 2001]
- 0.9 s-1 for Glu-tRNAGln (37°C, pH not specified in the publication); Methanothermobacter thermautotrophicus [Rampias 2010]
- 0.9 s-1 for Glu-tRNAGln (37°C, pH not specified in the publication, in the presence of bovine serum albumin (0.002 mM)); Methanothermobacter thermautotrophicus [Rampias 2010]
- 1.2 s-1 for Glu-tRNAGln (37°C, pH not specified in the publication, in the presence of glutamyl-tRNA synthetase (0.002 mM)); Methanothermobacter thermautotrophicus [Rampias 2010]
- 1.3 s-1 for Asp-tRNAAsn (37°C, pH 7.2, amidotransferase activity); Helicobacter pylori [Sheppard 2007]
- 1.4 s-1 for L-glutamine (wild-type, pH 7.5, 37°C); Saccharomyces cerevisiae [Hadd 2014]
- 1.7 s-1 for L-glutamine (N-terminal deletion mutant, pH 7.5, 37°C); Saccharomyces cerevisiae [Hadd 2014]
- 10.29 s-1 for Gln (37°C, pH 7.2, cosubstrate: Glu-tRNAGln); Helicobacter pylori [Sheppard 2007]
- 11.8 s-1 for Gln (37°C, pH 7.2, cosubstrate Asp-tRNAAsn + ATP, glutaminase activity); Helicobacter pylori [Sheppard 2007]
- 3-6 s-1 for Gln (37°C, pH 7.2, amidotransferase activity); Helicobacter pylori [Sheppard 2007]
- 3.49 s-1 for Gln (37°C, pH 7.2, amidotransferase activity); Helicobacter pylori [Sheppard 2007]
- 3.61 s-1 for Asp-tRNAGln (37°C, pH 7.2, amidotransferase activity); Helicobacter pylori [Sheppard 2007]
- 6.1 s-1 for ATP (37°C, pH 7.2, amidotransferase activity); Helicobacter pylori [Sheppard 2007]

kcat/KM:
- aminoacylation kinetics of enzyme variants; Methanothermobacter thermautotrophicus [O'Donoghue 2011]
- 1.1 mM-1 s-1 for tRNAGln1(UUG) (pH 7.2, 37°C); Methanothermobacter thermautotrophicus [O'Donoghue 2011]
- 1.4 mM-1 s-1 for L-glutamine (wild-type, pH 7.5, 37°C); Saccharomyces cerevisiae [Hadd 2014]
- 1.7 mM-1 s-1 for L-glutamine (N-terminal deletion mutant, pH 7.5, 37°C); Saccharomyces cerevisiae [Hadd 2014]
- 11 mM-1 s-1 for tRNAGlu (pH 7.2, 37°C); Methanothermobacter thermautotrophicus [O'Donoghue 2011]
- 308 mM-1 s-1 for tRNAGln2(CUG) (pH 7.2, 37°C); Methanothermobacter thermautotrophicus [O'Donoghue 2011]
- 400 mM-1 s-1 for Glu-tRNAGln (37°C, pH not specified in the publication, in the presence of bovine serum albumin (0.002 mM)); Methanothermobacter thermautotrophicus [Rampias 2010]
- 500 mM-1 s-1 for Glu-tRNAGln (37°C, pH not specified in the publication); Methanothermobacter thermautotrophicus [Rampias 2010]
- 600 mM-1 s-1 for Glu-tRNAGln (37°C, pH not specified in the publication, in the presence of glutamyl-tRNA synthetase (0.002 mM)); Methanothermobacter thermautotrophicus [Rampias 2010]

Specific activity:
- 0.009 µmol/min/mg; Bacillus subtilis [Curnow 1997]

Function:
- metabolism (eukaryotic tRNAGln and tRNAGlu recognition determinants are found in equivalent positions of glutaminyl-tRNA synthetase and glutamyl-tRNA synthetase, respectively, and are mutually exclusive to a significant degree, with key nucleotides located adjacent to portions of the protein structure that differentiated during the evolution of archaeal nondiscriminating luRS to GlnRS); Saccharomyces cerevisiae [Hadd 2014]
- physiological function (gene encoding GatA is essential to the Plasmodium berghei blood stages); Plasmodium berghei [Mailu 2015]
- physiological function (inactivation of any of the hGatCAB subunits by siRNA-mediated knock down in HeLa cells leads to accumulation of the Glu-charged form of tRNAGln and defects in respiration can be observed); Homo sapiens [Nagao 2009]
- physiological function (knock-down of GatA by siRNA produces a strong defect in mitochondrial translation without affecting the stability of the newly synthesized proteins. Interfered cells present an impairment of the oxidative phosphorylation system and a significant increase in ROS levels. Mitochondrial proteins have no glutamic acid in the position of glutamines); Mus musculus [Echevarria 2014]
- physiological function using gel mobility shift assays it is shown that formation of the glutamine transamidosome from Thermotoga maritima, consists of tRNAGln, glutamyltRNA synthase (GluRS) and the heterotrimeric amidotransferase GatCAB. The tail body of GatCAB recognizes the outer corner of the L-shaped tRNAGln in a tRNAGln-specific manner. GatCAB is in the non-productive form: the catalytic body of GatCAB contacts that of GluRS and is located near the acceptor stem of tRNAGln, in an appropriate site to wait for the completion of Glu-tRNAGln formation by GluRS. Hinges are identified between the catalytic and anticodon-binding bodies of GluRS and between the catalytic and tail bodies of GatCAB, which allow both GluRS and GatCAB to adopt the productive and non-productive forms Thermotoga maritima; Thermotoga maritima [Ito 2010]

Localisation:
- apicoplast (in blood stage parasites, heterodimeric glutamyl-tRNA amidotransferase consisting of GatA and GatB subunits); Plasmodium falciparum, Plasmodium berghei [Mailu 2015]
- chloroplast; Tetradesmus obliquus [Vothknecht 1995]
- mitochondrion; Homo sapiens [Nagao 2009]

Variants:
- activity of the engineered enzyme variants indicates that the acceptor stem loop is the principle discrimination element because insertion of this loop alone enhances the specificity of the archaeal enzyme toward tRNAGln2; Methanothermobacter thermautotrophicus [O'Donoghue 2011]
- construction of an an N-terminal deletion mutant lacking amino acids 1-186 corresponding to the eukaryote-specific protein domains. The domains substantially influence amino acid binding, tRNA binding and aminoacylation efficiency, but they play no role in either specific nucleotide readout or discrimination against noncognate tRNA; Saccharomyces cerevisiae [Hadd 2014]
- D178E (glutamine hydrolysis is negligible, Gln-tRNAGln formation is undetectable); Methanothermobacter thermautotrophicus [Feng 2005]
- D178N (glutamine hydrolysis is negligible, Gln-tRNAGln formation is undetectable); Methanothermobacter thermautotrophicus [Feng 2005]
- E125D (mutation in subunit B, molecular dynamics simulations); Staphylococcus aureus [Dewage 2015]
- E125Q (mutation in subunit B, molecular dynamics simulations); Staphylococcus aureus [Dewage 2015]
- K236E/E328A (mutant used for crystallization, secondary structure contents and enzymatic activities similar to wild-type); Escherichia coli [Chongdar 2014]
- K254E (glutamine hydrolysis is negligible, Gln-tRNAGln formation is undetectable); Methanothermobacter thermautotrophicus [Feng 2005]
- K88R (mutation in subunit B, molecular dynamics simulations); Staphylococcus aureus [Dewage 2015]
- S128T (mutant protein retains significant glutaminase activity and transamidase activity in the presence of Gln); Helicobacter pylori [Sheppard 2007]
- S152A (mutant is glutaminase inactive); Helicobacter pylori [Sheppard 2007]
- S152T (mutant is glutaminase inactive); Helicobacter pylori [Sheppard 2007]
- T101A (glutamine hydrolysis is negligible, Gln-tRNAGln formation is undetectable); Methanothermobacter thermautotrophicus [Feng 2005]
- T101S (hydrolyzes about 10% of glutamine compared to wild-type enzyme. Compared to wild-type enzyme, the mutant enzyme converts approximately half as much mischarged tRNA substrate to product); Methanothermobacter thermautotrophicus [Feng 2005]
- T175V (mutation in subunit B, molecular dynamics simulations); Staphylococcus aureus [Dewage 2015]
- T177S (mutant enzyme hydrolyzes the same amount of glutamine as the wild-type enzyme. As the wild-type enzyme, the mutant enzyme transforms most of Glu-tRNAGln to Gln-tRNAGln); Methanothermobacter thermautotrophicus [Feng 2005]
- T177V (glutamine hydrolysis is negligible. Gln-tRNAGln formation is undetectable); Methanothermobacter thermautotrophicus [Feng 2005]

References:
[Vothknecht 1995] Vothknecht, U.C.; Doernemann, D. Charging of both, plastidial tRNAgln and tRNAglu with glutamate and subsequent amidation of the misacylated tRNAgln by a glutamyl-tRNA amidotransferase in the unicellular green alga Scenedesmus obliquus, mutant C-2A' (1995), Z. Naturforsch. C, 50, 789-795.
[Horiuchi 2001] Horiuchi, K.Y.; Harpel, M.R.; Shen, L.; Luo, Y.; Rogers, K.C.; Copeland, R.A. Mechanistic studies of reaction coupling in Glu-tRNAGln amidotransferase (2001), Biochemistry, 40, 6450-6457.
[Curnow 1997] Curnow, A.W.; Hong, K.W.; Yuan, R.; Kim, S.I.; Martins, O.; Winkler, W.; Henkin, T.M.; Soll, D. Glu-tRNAGln amidotransferase: a novel heterotrimeric enzyme required for correct decoding of glutamine codons during translation (1997), Proc. Natl. Acad. Sci. USA, 94, 11819-11826.
[Harpel 2002] Harpel, M.R.; Horiuchi, K.Y.; Luo, Y.; Shen, L.; Jiang, W.; Nelson, D.J.; Rogers, K.C.; Decicco, C.P.; Copeland, R.A. Mutagenesis and mechanism-based inhibition of Streptococcus pyogenes Glu-tRNAGln amidotransferase implicate a serine-based glutaminase site (2002), Biochemistry, 41, 6398-6407.
[Kwak 2002] Kwak, J.H.; Shin, K.; Woo, J.S.; Kim, M.K.; Kim, S.I.; Eom, S.H.; Hong, K.W. Expression, purification, and crystallization of glutamyl-tRNA(Gln) specific amidotransferase from Bacillus stearothermophilus (2002), Mol. Cells, 14, 374-381.
[Jahn 1990] Jahn, D.; Kim, Y.C.; Ishino, Y.; Chen, M.W.; Soll, D. Purification and functional characterization of the Glu-tRNAGln amidotransferase from Chlamydomonas reinhardtii (1990), J. Biol. Chem., 265, 8059-8064.
[Zalkin 1985] Zalkin, H. Glu-tRNAGln amidotransferase (1985), Methods Enzymol., 113, 303-305.
[Salazar 2001] Salazar, J.C.; Zuniga, R.; Raczniak, G.; Becker, H.; Soll, D.; Orellana, O. A dual-specific Glu-tRNA(Gln) and Asp-tRNA(Asn) amidotransferase is involved in decoding glutamine and asparagine codons in Acidithiobacillus ferrooxidans (2001), FEBS Lett., 500, 129-131.
[Strauch 1988] Strauch, M.A.; Zalkin, H.; Aronson, A.I. Characterization of the glutamyl-tRNAGln-to-glutaminyl-tRNAGln amidotransferase reaction of Bacillus subtilis (1988), J. Bacteriol., 170, 916-920.
[Feng 2005] Feng, L.; Sheppard, K.; Tumbula-Hansen, D.; Soell, D. Gln-tRNAGln formation from Glu-tRNAGln requires cooperation of an asparaginase and a Glu-tRNAGln kinase (2005), J. Biol. Chem., 280, 8150-8155.
[Namgoong 2007] Namgoong, S.; Sheppard, K.; Sherrer, R.L.; Soell, D. Co-evolution of the archaeal tRNA-dependent amidotransferase GatCAB with tRNAAsn (2007), FEBS Lett., 581, 309-314.
[Sheppard 2007] Sheppard, K.; Akochy, P.M.; Salazar, J.C.; Soell, D. The Helicobacter pylori amidotransferase GatCAB is equally efficient in glutamine-dependent transamidation of Asp-tRNAAsn and Glu-tRNAGln (2007), J. Biol. Chem., 282, 11866-11873.
[Balg 2008] Balg, C.; Huot, J.L.; Lapointe, J.; Chenevert, R. Inhibition of Helicobacter pylori Aminoacyl-tRNA Amidotransferase by Puromycin Analogues (2008), J. Am. Chem. Soc., 130, 3264-3265.
[Nagao 2009] Nagao, A.; Suzuki, T.; Katoh, T.; Sakaguchi, Y.; Suzuki, T. Biogenesis of glutaminyl-mt tRNAGln in human mitochondria (2009), Proc. Natl. Acad. Sci. USA, 106, 16209-16214.
[Chatani 2010] Chatani, M.; Tanaka, M.; Nakamura, A.; Takesue, N.; Tanaka, I.; Asano, K. A simple turbidimetric method for monitoring the inhibition of tRNA-dependent amidotransferase GatCAB (2010), J. Microbiol. Methods, 80, 117-122.
[Balg 2010] Balg, C.; De Mieri, M.; Huot, J.L.; Blais, S.P.; Lapointe, J.; Chenevert, R. Inhibition of Helicobacter pylori aminoacyl-tRNA amidotransferase by chloramphenicol analogs (2010), Bioorg. Med. Chem., 18, 7868-7872.
[Ito 2010] Ito, T.; Yokoyama, S. Two enzymes bound to one transfer RNA assume alternative conformations for consecutive reactions (2010), Nature, 467, 612-616.
[Rampias 2010] Rampias, T.; Sheppard, K.; Soell, D. The archaeal transamidosome for RNA-dependent glutamine biosynthesis (2010), Nucleic Acids Res., 38, 5774-5783.
[Grant 2013] Grant, T.D.; Luft, J.R.; Wolfley, J.R.; Snell, M.E.; Tsuruta, H.; Corretore, S.; Quartley, E.; Phizicky, E.M.; Grayhack, E.J.; Snell, E.H. The structure of yeast glutaminyl-tRNA synthetase and modeling of its interaction with tRNA (2013), J. Mol. Biol., 425, 2480-2493.
[Huot 2011] Huot, J.L.; Fischer, F.; Corbeil, J.; Madore, E.; Lorber, B.; Diss, G.; Hendrickson, T.L.; Kern, D.; Lapointe, J. Gln-tRNAGln synthesis in a dynamic transamidosome from Helicobacter pylori, where GluRS2 hydrolyzes excess Glu-tRNAGln (2011), Nucleic Acids Res., 39, 9306-9315.
[O'Donoghue 2011] O'Donoghue, P.; Sheppard, K.; Nureki, O.; Soell, D. Rational design of an evolutionary precursor of glutaminyl-tRNA synthetase (2011), Proc. Natl. Acad. Sci. USA, 108, 20485-20490.
[Chongdar 2014] Chongdar, N.; Dasgupta, S.; Datta, A.B.; Basu, G. Preliminary X-ray crystallographic analysis of an engineered glutamyl-tRNA synthetase from Escherichia coli (2014), Acta Crystallogr. Sect. F, 70, 922-927 .
[Echevarria 2014] Echevarria, L.; Clemente, P.; Hernandez-Sierra, R.; Gallardo, M.E.; Fernandez-Moreno, M.A.; Garesse, R. Glutamyl-tRNAGln amidotransferase is essential for mammalian mitochondrial translation invivo (2014), Biochem. J., 460, 91-101 .
[Mailu 2015] Mailu, B.M.; Li, L.; Arthur, J.; Nelson, T.M.; Ramasamy, G.; Fritz-Wolf, K.; Becker, K.; Gardner, M.J. Plasmodium apicoplast Gln-tRNAGln biosynthesis utilizes a unique GatAB amidotransferase essential for erythrocytic stage parasites (2015), J. Biol. Chem., 290, 29629-29641 .
[Hadd 2014] Hadd, A.; Perona, J.J. Coevolution of specificity determinants in eukaryotic glutamyl- and glutaminyl-tRNA synthetases (2014), J. Mol. Biol., 426, 3619-3633 .
[Dewage 2015] Dewage, S.W.; Cisneros, G.A. Computational analysis of ammonia transfer along two intramolecular tunnels in Staphylococcus aureus glutamine-dependent amidotransferase (GatCAB) (2015), J. Phys. Chem. B, 119, 3669-3677 .